# conserved hypothetical protein (PA3304)

Organism: Pseudomonas aeruginosa PAO1
Location: Cytoplasmic Membrane
General function: transmembrane transport